Thiamine diphosphate biosynthesis in Hydrogenovibrio crunogenus (strain DSM 25203 / XCL-2) (Thiomicrospira crunogena)

Class: Cofactor biosynthesis

Member: Phosphomethylpyrimidine synthase, gene thiC (Tcr_0148), UniProt Q31JC9, EC 4.1.99.17
  5-amino-1-(5-phospho-beta-D-ribosyl)imidazole + S-adenosyl-L-methionine = 4-amino-2-methyl-5-(phosphooxymethyl)pyrimidine + CO + 5'-deoxyadenosine + formate + L-methionine + 3 H(+) [RHEA:24840]
  Cofactors: [4Fe-4S] cluster
  Function: Catalyzes the synthesis of the hydroxymethylpyrimidine phosphate (HMP-P) moiety of thiamine from aminoimidazole ribotide (AIR) in a radical S-adenosyl-L-methionine (SAM)-dependent reaction.
  Evidence for the pathway: by sequence model
Member: Thiazole synthase, gene thiG (Tcr_0145), UniProt Q31JD2, EC 2.8.1.10
  [ThiS sulfur-carrier protein]-C-terminal-Gly-aminoethanethioate + 2-iminoacetate + 1-deoxy-D-xylulose 5-phosphate = [ThiS sulfur-carrier protein]-C-terminal Gly-Gly + 2-[(2R,5Z)-2-carboxy-4-methylthiazol-5(2H)-ylidene]ethyl phosphate + 2 H2O + H(+) [RHEA:26297]
  Location: Cytoplasm
  Evidence for the pathway: by sequence model
